EC 4.1.2.8: indole-3-glycerol-phosphate lyase

Other names: (1S,2R)-1-C-(indol-3-yl)glycerol 3-phosphate D-glyceraldehyde-3-phosphate-lyase; indole-3-glycerolphosphate D-glyceraldehyde-3-phosphate-lyase; indole-3-glycerol phosphate lyase; indoleglycerolphosphate aldolase; indole glycerol phosphate hydrolase; indole synthase; tryptophan synthase alpha; TSA
Class: Lyases (EC 4.-.-.-) > Carbon-carbon lyases (EC 4.1.-.-) > Aldehyde-lyases (EC 4.1.2.-)
Reaction catalysed:
- (1S,2R)-1-C-(indol-3-yl)glycerol 3-phosphate = indole + D-glyceraldehyde 3-phosphate
Rhea reactions: (1S,2R)-1-C-(indol-3-yl)glycerol 3-phosphate = indole + D-glyceraldehyde 3-phosphate (RHEA:14081)
Comments:
- Forms part of the defense mechanism against insects and microbial pathogens in the grass family, Gramineae, where it catalyzes one of the steps in the formation of the cyclic hydroxamic acids 2,4-dihydroxy-2H-1,4-benzoxazin-3(4H)-one (DIBOA) and 2,4-dihydroxy-7-methoxy-2H-1,4-benzoxazin-3(4H)-one (DIMBOA).
- Resembles the alpha-subunit of EC 4.2.1.20 but, unlike tryptophan synthase, its activity is independent of the beta-subunit and free indole is released.
Pathways recorded on its proteins:
- Amino-acid biosynthesis; L-tryptophan biosynthesis; L-tryptophan from chorismate (3)
- Secondary metabolite biosynthesis; 2,4-dihydroxy-1,4-benzoxazin-3-one biosynthesis; 2,4-dihydroxy-1,4-benzoxazin-3-one from indoleglycerol phosphate (1)

Swiss-Prot proteins (3 in 2 organisms):
- Arabidopsis thaliana (Mouse-ear cress): TRPA1 (O22765), TSA1 (Q42529)
- Zea mays (Maize): BX1 (P42390)
